Curated chemical-gene interactions, Comparative Toxicogenomics Database
Organism: Oryctolagus cuniculus

Effects on cell and tissue processes:
- [Dexamethasone results in increased androgen metabolic process] which results in increased chemical synthesis of the compound, in Lacrimal Apparatus (PMID 16303967)

Compound: 7-hydroxytestosterone (MeSH C107430)
